A KEGG ortholog group

Functional classification
- KEGG Orthology (KO) > Brite Hierarchies > Protein families: genetic information processing > DNA repair and recombination proteins
- DNA repair and recombination proteins > Eukaryotic type > TLS (translesion DNA synthesis) factors > Rad6 epistasis group

This ortholog is DNA repair protein RAD5.
KEGG ortholog K15505
Symbol: RAD5
EC: 5.6.2.-

Genes in model organisms
- Saccharomyces cerevisiae (budding yeast): RAD5
- Arabidopsis thaliana (thale cress): RAD5, AT5G43530
- Schizosaccharomyces pombe (fission yeast): rad8
- Oryza sativa japonica (Japanese rice): 4329524, 4335086

Cross-references
- COG: COG0553

References
- Hishida T et al. RAD6-RAD18-RAD5-pathway-dependent tolerance to chronic low-dose ultraviolet light. Nature 457:612-5 (2009) doi:10.1038/nature07580
- Chen S et al. The RING finger ATPase Rad5p of Saccharomyces cerevisiae contributes to DNA double-strand break repair in a ubiquitin-independent manner. Nucleic Acids Res 33:5878-86 (2005) doi:10.1093/nar/gki902
